SNR3 (SGD:S000006492)
Organism: Saccharomyces cerevisiae S288C
Type: Gene Ontology causal activity model

Annotated activities:
- SNR3 has RNA binding [direct assay: PMID 3327689]
- SNR3 has RNA binding; input RDN37-2 [physical interaction: PMID 3327689]
- SNR3 has RNA binding; input RDN37-1 [physical interaction: PMID 3327689]
- SNR3 acts in snoRNA guided rRNA pseudouridine synthesis [mutant phenotype: PMID 15306656]
- SNR3 has rRNA pseudouridylation guide activity [mutant phenotype: PMID 9160748]
Other statements:
- SNR3 (located in nucleolus) [direct assay: PMID 3327689]
- SNR3 (part of box H/ACA snoRNP complex) [physical interaction: PMID 9472021]